Organism: Corynebacterium urealyticum (strain ATCC 43042 / DSM 7109)

Sub-pathway: L-arginine from L-ornithine and carbamoyl phosphate
Step 2 of 3: Argininosuccinate synthase, gene argG (cu1111), UniProt B1VH30, EC 6.3.4.5
  L-citrulline + L-aspartate + ATP = 2-(N(omega)-L-arginino)succinate + AMP + diphosphate + H(+) [RHEA:10932]
  Location: Cytoplasm
  Evidence for the pathway: by sequence model

Sub-pathway: N(2)-acetyl-L-ornithine from L-glutamate
Step 2 of 4: Acetylglutamate kinase, gene argB (cu1115), UniProt B1VH34, EC 2.7.2.8
  N-acetyl-L-glutamate + ATP = N-acetyl-L-glutamyl 5-phosphate + ADP [RHEA:14629]
  Location: Cytoplasm
  Evidence for the pathway: by sequence model

Pathway: L-arginine biosynthesis (amino-acid biosynthesis) in Corynebacterium urealyticum (strain ATCC 43042 / DSM 7109).
